Calcium Chloride
Canis lupus familiaris, Comparative Toxicogenomics Database, MeSH D002122

Effects on cell and tissue processes:
- Calcium Chloride affects regulation of blood circulation, in Myocardium, Coronary Vessels (PMID 11881889)
- [Calcium Chloride co-treated with Sodium Chloride] results in increased regulation of blood pressure, in Cardiovascular System (PMID 1665068)
- Nicardipine inhibits the reaction [[Calcium Chloride co-treated with Sodium Chloride] results in increased regulation of blood pressure], in Cardiovascular System (PMID 1665068)
- Calcium Chloride results in increased vasoconstriction, in Forelimb, Blood Vessels (PMID 3014299)
- Calcium Chloride results in increased vasoconstriction, in Mesenteric Arteries (PMID 6152267)
- Ouabain inhibits the reaction [Calcium Chloride results in increased vasoconstriction], in Forelimb, Blood Vessels (PMID 3014299)
- Saponins promotes the reaction [Calcium Chloride results in increased vasoconstriction], in Mesenteric Arteries (PMID 6152267)
- [Calcium Chloride co-treated with Ouabain] results in increased vasodilation, in Forelimb, Blood Vessels (PMID 3014299)
